gid8a (ZFIN:ZDB-GENE-040426-1669)
Organism: Danio rerio
Type: Gene Ontology causal activity model

Annotated activities:
- gid8a has no recorded molecular function [no data found: GO_REF:0000015]
- gid8a acts causally upstream of or within determination of dorsal identity [mutant phenotype: PMID 28829046]